Transport, Outer Membrane Porin in Escherichia coli O157:H7 str. Sakai (part 2 of 2)
Subsystem of iECs_1301, a genome-scale metabolic model of Escherichia coli O157:H7 str. Sakai. It holds 271 reactions and 7 genes.

135. D-glycerate transport via diffusion (extracellular to periplasm) (GLYCAtex)
   (R)-Glycerate [extracellular space] <-> (R)-Glycerate [periplasm]
   Genes: ECs0268 or ECs1012 or ompN or ECs3104
   MetaNetX MNXR100323

136. Glycine transport via diffusion (extracellular to periplasm) (GLYtex)
   Glycine [extracellular space] <-> Glycine [periplasm]
   Genes: ECs0268 or ECs1012 or ompN or ECs3104
   MetaNetX MNXR100371

137. Hydrogen peroxide transport via diffusion (external) (H2O2tex)
   Hydrogen peroxide [extracellular space] <-> Hydrogen peroxide [periplasm]
   Genes: ECs0268 or ECs1012 or ompN or ECs3104
   MetaNetX MNXR98640

138. H2O transport via diffusion (extracellular to periplasm) (H2Otex)
   H2O [extracellular space] <-> H2O [periplasm]
   Genes: ECs1041 or ECs4797 or ECs3104 or ECs0268 or ECs1898 or ompN or ECs1012 (can also be spontaneous)
   Rhea 29668, 29669; MetaNetX MNXR98641

139. GMP transport via diffusion (extracellular to periplasm) (GMPtex)
   GMP [extracellular space] <-> GMP [periplasm]
   Genes: ompN or ECs3104 or ECs0268 or ECs1012
   MetaNetX MNXR100386

140. H2s transport via diffusion (extracellular to periplasm) (H2Stex)
   Hydrogen sulfide [extracellular space] <-> Hydrogen sulfide [periplasm]
   Genes: ECs0268 or ECs1012 or ompN or ECs3104
   MetaNetX MNXR100494

141. Hydrogen transport via diffusion (extracellular to periplasm) (H2tex)
   Hydrogen [extracellular space] <-> Hydrogen [periplasm]
   Genes: ECs0268 or ECs1012 or ompN or ECs3104
   MetaNetX MNXR100495

142. Formaldehyde transport via diffusion (extracellular to periplasm) (FALDtex)
   Formaldehyde [extracellular space] <-> Formaldehyde [periplasm]
   Genes: ECs0268 or ECs1012 or ompN or ECs3104
   MetaNetX MNXR99238

143. Guanosine transport via diffusion (extracellular to periplasm) (GSNtex)
   Guanosine [extracellular space] <-> Guanosine [periplasm]
   Genes: ECs0268 or ECs1012 or ompN or ECs3104
   MetaNetX MNXR100433

144. Glutathione (ox) transport via diffusion (extracellular to periplasm) (GTHOXtex)
   Oxidized glutathione [extracellular space] <-> Oxidized glutathione [periplasm]
   Genes: ECs0268 or ECs1012 or ompN or ECs3104
   MetaNetX MNXR100443

145. 3-hydroxycinnamic acid transport via diffusion (extracellular to periplasm) (HCINNMtex)
   3-hydroxycinnamic acid [extracellular space] <-> 3-hydroxycinnamic acid [periplasm]
   Genes: ECs0268 or ECs1012 or ompN or ECs3104
   MetaNetX MNXR100571

146. Glutathione transport via diffusion (extracellular to periplasm) (GTHRDtex)
   Reduced glutathione [extracellular space] <-> Reduced glutathione [periplasm]
   Genes: ECs0268 or ECs1012 or ompN or ECs3104
   MetaNetX MNXR100449

147. GTP transport via diffusion (extracellular to periplasm) (GTPtex)
   GTP [extracellular space] <-> GTP [periplasm]
   Genes: ECs0268 or ECs1012 or ompN or ECs3104
   MetaNetX MNXR100462

148. Mercury (Hg+2) transport via diffusion (extracellular to periplasm) (HG2tex)
   Mercury charged 2 [extracellular space] <-> Mercury charged 2 [periplasm]
   Genes: ECs0268 or ECs1012 or ompN or ECs3104
   Rhea 32815, 32817; MetaNetX MNXR100625

149. Hypoxanthine transport via diffusion (extracellular to periplasm) (HYXNtex)
   Hypoxanthine [extracellular space] <-> Hypoxanthine [periplasm]
   Genes: ECs0268 or ECs1012 or ompN or ECs3104
   MetaNetX MNXR100749

150. Proton transport via diffusion (extracellular to periplasm) (Htex)
   H+ [extracellular space] <-> H+ [periplasm]
   Genes: ECs1012 or ompN or ECs3104 or ECs0268
   Rhea 34980, 34981; MetaNetX MNXR100765

151. L-histidine transport via diffusion (extracellular to periplasm) (HIStex)
   L-Histidine [extracellular space] <-> L-Histidine [periplasm]
   Genes: ECs0268 or ECs1012 or ompN or ECs3104
   MetaNetX MNXR100649

152. L-homoserine transport via diffusion (extracellular to periplasm) (HOMtex)
   L-Homoserine [extracellular space] <-> L-Homoserine [periplasm]
   Genes: ECs0268 or ECs1012 or ompN or ECs3104
   MetaNetX MNXR100678

153. 3-(3-hydroxyphenyl)propionate transport via diffusion (extracellular to periplasm) (HPPPNtex)
   3-(3-hydroxy-phenyl)propionate [extracellular space] <-> 3-(3-hydroxy-phenyl)propionate [periplasm]
   Genes: ECs1012 or ompN or ECs3104 or ECs0268
   MetaNetX MNXR100697

154. L-idonate transport via diffusion (extracellular to periplasm) (IDONtex)
   L-Idonate [extracellular space] <-> L-Idonate [periplasm]
   Genes: ECs0268 or ECs1012 or ompN or ECs3104
   MetaNetX MNXR100804

155. L-isoleucine transport via diffusion (extracellular to periplasm) (ILEtex)
   L-Isoleucine [extracellular space] <-> L-Isoleucine [periplasm]
   Genes: ECs0268 or ECs1012 or ompN or ECs3104
   MetaNetX MNXR100824

156. Hexanoate transport via diffusion (extracellular to periplasm) (HXAtex)
   Hexanoate (n-C6:0) [extracellular space] <-> Hexanoate (n-C6:0) [periplasm]
   Genes: ECs3104 or ECs0268 or ECs1012 or ompN
   MetaNetX MNXR100750

157. IMP transport via diffusion (extracellular to periplasm) (IMPtex)
   IMP [extracellular space] <-> IMP [periplasm]
   Genes: ECs0268 or ECs1012 or ompN or ECs3104
   MetaNetX MNXR100831

158. Indole transport via diffusion (extracellular to periplasm) (INDOLEtex)
   Indole [extracellular space] <-> Indole [periplasm]
   Genes: ECs0268 or ECs1012 or ompN or ECs3104
   MetaNetX MNXR100836

159. Inositol transport via diffusion (extracellular to periplasm) (INSTtex)
   Myo-Inositol [extracellular space] <-> Myo-Inositol [periplasm]
   Genes: ECs0268 or ECs1012 or ompN or ECs3104
   Rhea 32867, 32869; MetaNetX MNXR100848

160. Potassium transport via diffusion (extracellular to periplasm) (Ktex)
   Potassium [extracellular space] <-> Potassium [periplasm]
   Genes: ECs0268 or ECs1012 or ompN or ECs3104
   Rhea 29463, 29464; MetaNetX MNXR100950

161. Iron (II) transport via diffusion (extracellular to periplasm) (FE2tex)
   Fe2+ [extracellular space] <-> Fe2+ [periplasm]
   Genes: ECs0268 or ECs1012 or ompN or ECs3104
   Rhea 28488, 28487; MetaNetX MNXR99505

162. L-lactate transport via diffusion (extracellular to periplasm) (L_LACtex)
   L-Lactate [extracellular space] <-> L-Lactate [periplasm]
   Genes: ECs1012 or ompN or ECs3104 or ECs0268
   Rhea 34989, 34988; MetaNetX MNXR100999

163. L-alanyl-D-glutamate transport via diffusion (extracellular to periplasm) (LALADGLUtex)
   L-alanine-D-glutamate [extracellular space] <-> L-alanine-D-glutamate [periplasm]
   Genes: ECs3104 or ompN or ECs0268 or ECs1012
   Rhea 35127, 35128; MetaNetX MNXR101003

164. Isethionate transport via diffusion (extracellular to periplasm) (ISETACtex)
   Isethionic acid [extracellular space] <-> Isethionic acid [periplasm]
   Genes: ECs0268 or ECs1012 or ompN or ECs3104
   MetaNetX MNXR100881

165. L-alanyl-L-glutamate transport via diffusion (extracellular to periplasm) (LALALGLUtex)
   L-alanine-L-glutamate [extracellular space] <-> L-alanine-L-glutamate [periplasm]
   Genes: ECs3104 or ompN or ECs0268 or ECs1012
   Rhea 35136, 35137; MetaNetX MNXR101005

166. Lactose transport via diffusion (extracellular to periplasm) (LCTStex)
   Lactose [extracellular space] <-> Lactose [periplasm]
   Genes: ECs0268 or ECs1012 or ompN or ECs3104
   MetaNetX MNXR101027

167. Malate transport via diffusion (extracellular to periplasm) (MALtex)
   L-Malate [extracellular space] <-> L-Malate [periplasm]
   Genes: ECs0268 or ECs1012 or ompN or ECs3104
   MetaNetX MNXR101367

168. L-leucine transport via diffusion (extracellular to periplasm) (LEUtex)
   L-Leucine [extracellular space] <-> L-Leucine [periplasm]
   Genes: ECs0268 or ECs1012 or ompN or ECs3104
   MetaNetX MNXR101057

169. Mannose 6-phosphate transport via diffusion (extracellular to periplasm) (MAN6Ptex)
   D-Mannose 6-phosphate [extracellular space] <-> D-Mannose 6-phosphate [periplasm]
   Genes: ECs0268 or ECs1012 or ompN or ECs3104
   MetaNetX MNXR101385

170. 2-O-alpha-mannosyl-D-glycerate transport via diffusion (extracellular to periplasm) (MANGLYCtex)
   2(alpha-D-Mannosyl)-D-glycerate [extracellular space] <-> 2(alpha-D-Mannosyl)-D-glycerate [periplasm]
   Genes: ECs0268 or ECs1012 or ompN or ECs3104
   MetaNetX MNXR101395

171. D-mannose transport via diffusion (extracellular to periplasm) (MANtex)
   D-Mannose [extracellular space] <-> D-Mannose [periplasm]
   Genes: ECs0268 or ECs1012 or ompN or ECs3104
   MetaNetX MNXR101402

172. Lipoate transport via diffusion (extracellular to periplasm) (LIPOtex)
   Lipoate [extracellular space] <-> Lipoate [periplasm]
   Genes: ompN or ECs3104 or ECs1012 or ECs0268
   Rhea 29755, 29758; MetaNetX MNXR101092

173. L-methionine S-oxide diffusion (extracellular) (METSOX1tex)
   L-Methionine Sulfoxide [extracellular space] <-> L-Methionine Sulfoxide [periplasm]
   Genes: ECs0268 or ECs1012 or ompN or ECs3104
   MetaNetX MNXR101483

174. Melibiose transport via diffusion (extracellular to periplasm) (MELIBtex)
   Melibiose [extracellular space] <-> Melibiose [periplasm]
   Genes: ECs0268 or ECs1012 or ompN or ECs3104
   MetaNetX MNXR138589

175. Methanol transport via diffusion (extracellular to periplasm) (MEOHtex)
   Methanol [extracellular space] <-> Methanol [periplasm]
   Genes: ompN or ECs1012 or ECs3104 or ECs0268
   Rhea 34873, 34872; MetaNetX MNXR101464

176. L-methionine R-oxide diffusion (extracellular) (METSOX2tex)
   L-methionine-R-sulfoxide [extracellular space] <-> L-methionine-R-sulfoxide [periplasm]
   Genes: ECs0268 or ECs1012 or ompN or ECs3104
   MetaNetX MNXR138593

177. D-methionine transport via diffusion (extracellular to periplasm) (METDtex)
   D-Methionine [extracellular space] <-> D-Methionine [periplasm]
   Genes: ECs0268 or ECs1012 or ompN or ECs3104
   Rhea 34913, 34912; MetaNetX MNXR101473

178. L-methionine transport via diffusion (extracellular to periplasm) (METtex)
   L-Methionine [extracellular space] <-> L-Methionine [periplasm]
   Genes: ECs0268 or ECs1012 or ompN or ECs3104
   MetaNetX MNXR101493

179. Magnesium (Mg+2) transport via diffusion (extracellular to periplasm) (MG2tex)
   Magnesium [extracellular space] <-> Magnesium [periplasm]
   Genes: ECs0268 or ECs1012 or ompN or ECs3104
   Rhea 29827, 29828; MetaNetX MNXR101507

180. Minocycline transport via diffusion (extracellular to periplasm) (MINCYCtex)
   Minocycline [extracellular space] <-> Minocycline [periplasm]
   Genes: ompN or ECs3104 or ECs1012 or ECs0268
   Rhea 35168, 35167; MetaNetX MNXR101582

181. Methanesulfonate transport via diffusion (extracellular to periplasm) (MSO3tex)
   Methanesulfonate [extracellular space] <-> Methanesulfonate [periplasm]
   Genes: ECs0268 or ECs1012 or ompN or ECs3104
   MetaNetX MNXR101742

182. Nitrious oxide transport via diffusion (extracellular to periplasm) (N2Otex)
   Nitrous oxide [extracellular space] <-> Nitrous oxide [periplasm]
   Genes: ECs0268 or ECs1012 or ompN or ECs3104
   MetaNetX MNXR101797

183. Nicotinic acid transport via diffusion (extracellular to periplasm) (NACtex)
   Nicotinate [extracellular space] <-> Nicotinate [periplasm]
   Genes: ECs0268 or ECs1012 or ompN or ECs3104
   MetaNetX MNXR101808

184. S-methyl-L-methionine transport via diffusion (extracellular to periplasm) (MMETtex)
   S-Methyl-L-methionine [extracellular space] <-> S-Methyl-L-methionine [periplasm]
   Genes: ECs0268 or ECs1012 or ompN or ECs3104
   MetaNetX MNXR101659

185. Mannitol transport via diffusion (extracellular to periplasm) (MNLtex)
   D-Mannitol [extracellular space] <-> D-Mannitol [periplasm]
   Genes: ECs0268 or ECs1012 or ompN or ECs3104
   MetaNetX MNXR101678

186. Manganese (Mn+2) transport via diffusion (extracellular to periplasm) (MNtex)
   Manganese [extracellular space] <-> Manganese [periplasm]
   Genes: ECs0268 or ECs1012 or ompN or ECs3104
   Rhea 28702, 28699; MetaNetX MNXR101670

187. Molybdate transport via diffusion (extracellular to periplasm) (MOBDtex)
   Molybdate [extracellular space] <-> Molybdate [periplasm]
   Genes: ECs0268 or ECs1012 or ompN or ECs3104
   Rhea 34909, 34907; MetaNetX MNXR101690

188. Sodium transport via diffusion (extracellular to periplasm) (NAtex)
   Sodium [extracellular space] <-> Sodium [periplasm]
   Genes: ECs0268 or ECs1012 or ompN or ECs3104
   Rhea 34963, 34966; MetaNetX MNXR101804

189. Ammonia transport via diffusion (extracellular to periplasm) (NH4tex)
   Ammonium [extracellular space] <-> Ammonium [periplasm]
   Genes: ECs0268 or ECs1012 or ompN or ECs3104
   Rhea 28749, 28748; MetaNetX MNXR101950

190. Nickel transport via diffusion (extracellular to periplasm) (NI2tex)
   Nickel [extracellular space] <-> Nickel [periplasm]
   Genes: ECs0268 or ECs1012 or ompN or ECs3104
   Rhea 29833, 29831; MetaNetX MNXR101958

191. NMN transport via diffusion (extracellular to periplasm) (NMNtex)
   NMN [extracellular space] <-> NMN [periplasm]
   Genes: ECs0268 or ECs1012 or ompN or ECs3104
   Rhea 28485, 28483; MetaNetX MNXR101972

192. Nitrite transport via diffusion (extracellular to periplasm) (NO2tex)
   Nitrite [extracellular space] <-> Nitrite [periplasm]
   Genes: ECs0268 or ECs1012 or ompN or ECs3104
   Rhea 28983, 28986; MetaNetX MNXR101912

193. Nitrate transport via diffusion (extracellular to periplasm) (NO3tex)
   Nitrate [extracellular space] <-> Nitrate [periplasm]
   Genes: ompN or ECs0268 or ECs1012 or ECs3104
   Rhea 34924, 34926; MetaNetX MNXR101992

194. Nitric oxide transport via diffusion (extracellular to periplasm) (NOtex)
   Nitric oxide [extracellular space] <-> Nitric oxide [periplasm]
   Genes: ECs0268 or ECs1012 or ompN or ECs3104
   MetaNetX MNXR101998

195. Superoxide anion transport via diffusion (extracellular to periplasm) (O2Stex)
   Superoxide anion [extracellular space] <-> Superoxide anion [periplasm]
   Genes: ompN or ECs3104 or ECs0268 or ECs1012
   MetaNetX MNXR102089

196. Oxygen transport via diffusion (extracellular to periplasm) (O2tex)
   O2 [extracellular space] <-> O2 [periplasm]
   Genes: ECs0268 or ECs1012 or ompN or ECs3104
   MetaNetX MNXR102090

197. Octanoate transport via diffusion (extracellular to periplasm) (OCTAtex)
   Octanoate (n-C8:0) [extracellular space] <-> Octanoate (n-C8:0) [periplasm]
   Genes: ECs0268 or ECs1012 or ompN or ECs3104
   Rhea 29761, 29762; MetaNetX MNXR99126

198. Ornithine transport via diffusion (extracellular to periplasm) (ORNtex)
   Ornithine [extracellular space] <-> Ornithine [periplasm]
   Genes: ECs0268 or ECs1012 or ompN or ECs3104
   MetaNetX MNXR102223

199. Orotate transport via diffusion (extracellular to periplasm) (OROTtex)
   Orotate [extracellular space] <-> Orotate [periplasm]
   Genes: ECs3104 or ompN or ECs1012 or ECs0268
   MetaNetX MNXR102230

200. Phenethylacetaldehyde transport via diffusion (extracellular to periplasm) (PACALDtex)
   Phenylacetaldehyde [extracellular space] <-> Phenylacetaldehyde [periplasm]
   Genes: ECs0268 or ECs1012 or ompN or ECs3104
   MetaNetX MNXR102312

201. L-phenylalanine transport via diffusion (extracellular to periplasm) (PHEtex)
   L-Phenylalanine [extracellular space] <-> L-Phenylalanine [periplasm]
   Genes: ECs0268 or ECs1012 or ompN or ECs3104
   Rhea 27952, 27951; MetaNetX MNXR102637

202. Phosphate transport via diffusion (extracellular to periplasm) (PItex)
   Phosphate [extracellular space] <-> Phosphate [periplasm]
   Genes: ECs0268 or ECs1012 or ompN or ECs3104
   Rhea 32824, 32826; MetaNetX MNXR102871

203. Phenethylamine transport via diffusion (extracellular to periplasm) (PEAMNtex)
   Phenethylamine [extracellular space] <-> Phenethylamine [periplasm]
   Genes: ECs0268 or ECs1012 or ompN or ECs3104
   Rhea 29745, 29744; MetaNetX MNXR102462

204. L-lysine transport via diffusion (extracellular to periplasm) (LYStex)
   L-Lysine [extracellular space] <-> L-Lysine [periplasm]
   Genes: ECs0268 or ECs1012 or ompN or ECs3104
   MetaNetX MNXR101269

205. L-Prolinylglycine transport via diffusion (extracellular to periplasm) (PROGLYtex)
   L-Prolinylglycine [extracellular space] <-> L-Prolinylglycine [periplasm]
   Genes: ECs0268 or ECs1012 or ompN or ECs3104
   MetaNetX MNXR103191

206. L-Lyxose transport via diffusion (extracellular to periplasm) (LYXtex)
   L-Lyxose [extracellular space] <-> L-Lyxose [periplasm]
   Genes: ECs0268 or ECs1012 or ompN or ECs3104
   MetaNetX MNXR101272

207. L-proline transport via diffusion (extracellular to periplasm) (PROtex)
   L-Proline [extracellular space] <-> L-Proline [periplasm]
   Genes: ompN or ECs3104 or ECs0268 or ECs1012
   MetaNetX MNXR103213

208. Psicoselysine transporter via diffusion (extracellular) (PSCLYStex)
   Psicoselysine [extracellular space] <-> Psicoselysine [periplasm]
   Genes: ECs3104 or ompN or ECs0268 or ECs1012
   Rhea 28450, 28453; MetaNetX MNXR103228

209. Pantothenate transport via diffusion (extracellular to periplasm) (PNTOtex)
   (R)-Pantothenate [extracellular space] <-> (R)-Pantothenate [periplasm]
   Genes: ECs0268 or ECs1012 or ompN or ECs3104
   Rhea 34978, 34975; MetaNetX MNXR103051

210. Propanal transport via diffusion (extracellular to periplasm) (PPALtex)
   Propanal [extracellular space] <-> Propanal [periplasm]
   Genes: ECs0268 or ECs1012 or ompN or ECs3104
   MetaNetX MNXR103071

211. Propionate transport via diffusion (PPAtex)
   Propionate (n-C3:0) [extracellular space] <-> Propionate (n-C3:0) [periplasm]
   Genes: ompN or ECs1012 or ECs3104 or ECs0268
   MetaNetX MNXR103094

212. Phospho-L-serine transport via diffusion (extracellular to periplasm) (PSERtex)
   O-Phospho-L-serine [extracellular space] <-> O-Phospho-L-serine [periplasm]
   Genes: ECs0268 or ECs1012 or ompN or ECs3104
   MetaNetX MNXR103246

213. D-Malate transport via diffusion (extracellular to periplasm) (MALDtex)
   D-Malate [extracellular space] <-> D-Malate [periplasm]
   Genes: ECs3104 or ompN or ECs0268 or ECs1012
   MetaNetX MNXR101341

214. 3-phenylpropionate transport via diffusion (extracellular to periplasm) (PPPNtex)
   Phenylpropanoate [extracellular space] <-> Phenylpropanoate [periplasm]
   Genes: ECs0268 or ECs1012 or ompN or ECs3104
   Rhea 29748, 29750; MetaNetX MNXR103136

215. Phosphonate transport via diffusion (extracellular to periplasm) (PPTtex)
   Phosphonate [extracellular space] <-> Phosphonate [periplasm]
   Genes: ECs0268 or ECs1012 or ompN or ECs3104
   MetaNetX MNXR103151

216. Putrescine transport via diffusion (extracellular to periplasm) (PTRCtex)
   Putrescine [extracellular space] <-> Putrescine [periplasm]
   Genes: ECs0268 or ECs1012 or ompN or ECs3104
   MetaNetX MNXR103339

217. Pyridoxamine transport via diffusion (extracellular) (PYDAMtex)
   Pyridoxamine [extracellular space] <-> Pyridoxamine [periplasm]
   Genes: ECs3104 or ECs1012 or ompN or ECs0268
   Rhea 28468, 28467; MetaNetX MNXR103358

218. Pyridoxine transport via diffusion (extracellular) (PYDXNtex)
   Pyridoxine [extracellular space] <-> Pyridoxine [periplasm]
   Genes: ECs3104 or ECs1012 or ompN or ECs0268
   Rhea 28472, 28470; MetaNetX MNXR103364

219. Pyridoxal transport via diffusion (extracellular) (PYDXtex)
   Pyridoxal [extracellular space] <-> Pyridoxal [periplasm]
   Genes: ECs3104 or ECs1012 or ompN or ECs0268
   Rhea 28462, 28465; MetaNetX MNXR103370

220. D-sorbitol transport via diffusion (extracellular to periplasm) (SBTtex)
   D-Sorbitol [extracellular space] <-> D-Sorbitol [periplasm]
   Genes: ECs0268 or ECs1012 or ompN or ECs3104
   MetaNetX MNXR104288

221. Pyruvate transport via diffusion (extracellular to periplasm) (PYRtex)
   Pyruvate [extracellular space] <-> Pyruvate [periplasm]
   Genes: ECs0268 or ECs1012 or ompN or ECs3104
   MetaNetX MNXR103384

222. Sulfate transport via diffusion (extracellular to periplasm) (SO4tex)
   Sulfate [extracellular space] <-> Sulfate [periplasm]
   Genes: ECs0268 or ECs1012 or ompN or ECs3104
   Rhea 34983, 34984; MetaNetX MNXR104469

223. Selenate transport via diffusion (extracellular to periplasm) (SELtex)
   Selenate [extracellular space] <-> Selenate [periplasm]
   Genes: ompN or ECs1012 or ECs3104 or ECs0268
   Rhea 34889, 34887; MetaNetX MNXR104327

224. Spermidine transport via diffusion (extracellular to periplasm) (SPMDtex)
   Spermidine [extracellular space] <-> Spermidine [periplasm]
   Genes: ECs0268 or ECs1012 or ompN or ECs3104
   Rhea 35040, 35039; MetaNetX MNXR104495

225. Quinate transport via diffusion (extracellular to periplasm) (QUIN2tex)
   Quinate [extracellular space] <-> Quinate [periplasm]
   Genes: ECs3104 or ompN or ECs0268 or ECs1012
   Rhea 35197, 35195; MetaNetX MNXR103397

226. L-serine transport via diffusion (extracellular to periplasm) (SERtex)
   L-Serine [extracellular space] <-> L-Serine [periplasm]
   Genes: ECs0268 or ECs1012 or ompN or ECs3104
   Rhea 35033, 35034; MetaNetX MNXR104354

227. Succinate transport via diffusion (extracellular to periplasm) (SUCCtex)
   Succinate [extracellular space] <-> Succinate [periplasm]
   Genes: ECs0268 or ECs1012 or ompN or ECs3104
   MetaNetX MNXR104619

228. Shikimate transport via diffusion (extracellular to periplasm) (SKMtex)
   Shikimate [extracellular space] <-> Shikimate [periplasm]
   Genes: ECs0268 or ECs1012 or ompN or ECs3104
   MetaNetX MNXR104394

229. Selenite transport via diffusion (extracellular to periplasm) (SLNTtex)
   Selenite [extracellular space] <-> Selenite [periplasm]
   Genes: ompN or ECs1012 or ECs3104 or ECs0268
   Rhea 34894, 34891; MetaNetX MNXR104325

230. Sucrose transport transport via diffusion (extracellular to periplasm) (SUCRtex)
   Sucrose [extracellular space] <-> Sucrose [periplasm]
   Genes: ECs0268 or ECs1012 or ompN or ECs3104
   MetaNetX MNXR104641

231. SO2 transport via diffusion (extracellular to periplasm) (SO2tex)
   Sulfur dioxide [extracellular space] <-> Sulfur dioxide [periplasm]
   Genes: ECs0268 or ECs1012 or ompN or ECs3104
   MetaNetX MNXR104456

232. Sulfoaceate transport via diffusion (extracellular to periplasm) (SULFACtex)
   Sulfoacetate [extracellular space] <-> Sulfoacetate [periplasm]
   Genes: ompN or ECs3104 or ECs0268 or ECs1012
   MetaNetX MNXR104646

233. Thymidine transport via diffusion (extracellular to periplasm) (THMDtex)
   Thymidine [extracellular space] <-> Thymidine [periplasm]
   Genes: ECs0268 or ECs1012 or ompN or ECs3104
   MetaNetX MNXR104821

234. Thiamine transport via diffusion (extracellular to periplasm) (THMtex)
   Thiamin [extracellular space] <-> Thiamin [periplasm]
   Genes: ECs0268 or ECs1012 or ompN or ECs3104
   MetaNetX MNXR131128

235. D-tartrate transport via diffusion (extracellular to periplasm) (TARTRDtex)
   D-tartrate [extracellular space] <-> D-tartrate [periplasm]
   Genes: ompN or ECs3104 or ECs0268 or ECs1012
   Rhea 35199, 35200; MetaNetX MNXR104722

236. Tartrate transport via diffusion (extracellular to periplasm) (TARTRtex)
   L-tartrate [extracellular space] <-> L-tartrate [periplasm]
   Genes: ECs0268 or ECs1012 or ompN or ECs3104
   MetaNetX MNXR104724

237. Phospho-L-threonine transport via diffusion (extracellular to periplasm) (THRPtex)
   L-Threonine O-3-phosphate [extracellular space] <-> L-Threonine O-3-phosphate [periplasm]
   Genes: ECs0268 or ECs1012 or ompN or ECs3104
   MetaNetX MNXR104845

238. Taurine transport via diffusion (extracellular to periplasm) (TAURtex)
   Taurine [extracellular space] <-> Taurine [periplasm]
   Genes: ECs0268 or ECs1012 or ompN or ECs3104
   MetaNetX MNXR104733

239. Ribose 5-phosphate transport via diffusion (extracellular to periplasm) (R5Ptex)
   Alpha-D-Ribose 5-phosphate [extracellular space] <-> Alpha-D-Ribose 5-phosphate [periplasm]
   Genes: ECs0268 or ECs1012 or ompN or ECs3104
   MetaNetX MNXR103411

240. Thiocyanate transport via diffusion (extracellular to periplasm) (TCYNTtex)
   Thiocyanate [extracellular space] <-> Thiocyanate [periplasm]
   Genes: ECs0268 or ECs1012 or ompN or ECs3104
   MetaNetX MNXR104749

241. L-threonine transport via diffusion (extracellular to periplasm) (THRtex)
   L-Threonine [extracellular space] <-> L-Threonine [periplasm]
   Genes: ECs0268 or ECs1012 or ompN or ECs3104
   Rhea 35022, 35020; MetaNetX MNXR104852

242. Thymine transport via diffusion (extracellular to periplasm) (THYMtex)
   Thymine [extracellular space] <-> Thymine [periplasm]
   Genes: ECs1012 or ompN or ECs3104 or ECs0268
   MetaNetX MNXR104853

243. Trimethylamine N-oxide transport via diffusion (extracellular to periplasm) (TMAOtex)
   Trimethylamine N-oxide [extracellular space] <-> Trimethylamine N-oxide [periplasm]
   Genes: ECs0268 or ECs1012 or ompN or ECs3104
   MetaNetX MNXR104882

244. Trimethylamine transport via diffusion (extracellular to periplasm) (TMAtex)
   Trimethylamine [extracellular space] <-> Trimethylamine [periplasm]
   Genes: ECs0268 or ECs1012 or ompN or ECs3104
   MetaNetX MNXR104884

245. Tetracycline transport via diffusion (extracellular to periplasm) (TTRCYCtex)
   Tetracycline [extracellular space] <-> Tetracycline [periplasm]
   Genes: ompN or ECs3104 or ECs1012 or ECs0268
   Rhea 35242, 35240; MetaNetX MNXR104976

246. Tungstate transport via diffusion (extracellular to periplasm) (TUNGStex)
   Tungstate [extracellular space] <-> Tungstate [periplasm]
   Genes: ECs3104 or ompN or ECs0268 or ECs1012
   Rhea 32842, 32841; MetaNetX MNXR104979

247. Tyramine transport via diffusion (extracellular to periplasm) (TYMtex)
   Tyramine [extracellular space] <-> Tyramine [periplasm]
   Genes: ECs0268 or ECs1012 or ompN or ECs3104
   MetaNetX MNXR104985

248. Phopho-L-tyrosine transport via diffusion (extracellular to periplasm) (TYRPtex)
   Phosphotyrosine [extracellular space] <-> Phosphotyrosine [periplasm]
   Genes: ECs3104 or ECs0268 or ECs1012 or ompN
   MetaNetX MNXR104999

249. Trehalose transport via diffusion (extracellular to periplasm) (TREtex)
   Trehalose [extracellular space] <-> Trehalose [periplasm]
   Genes: ECs0268 or ECs1012 or ompN or ECs3104
   Rhea 17631, 17632; MetaNetX MNXR104933

250. L-tyrosine transport via diffusion (extracellular to periplasm) (TYRtex)
   L-Tyrosine [extracellular space] <-> L-Tyrosine [periplasm]
   Genes: ECs0268 or ECs1012 or ompN or ECs3104
   MetaNetX MNXR105002

251. UDP-N-acetyl-D-glucosamine transport via diffusion (extracellular to periplasm) (UACGAMtex)
   UDP-N-acetyl-D-glucosamine [extracellular space] <-> UDP-N-acetyl-D-glucosamine [periplasm]
   Genes: ECs0268 or ECs1012 or ompN or ECs3104
   MetaNetX MNXR105021

252. L-tryptophan transport via diffusion (extracellular to periplasm) (TRPtex)
   L-Tryptophan [extracellular space] <-> L-Tryptophan [periplasm]
   Genes: ECs0268 or ECs1012 or ompN or ECs3104
   MetaNetX MNXR104949

253. Thiosulfate transport via diffusion (extracellular to periplasm) (TSULtex)
   Thiosulfate [extracellular space] <-> Thiosulfate [periplasm]
   Genes: ECs0268 or ECs1012 or ompN or ECs3104
   Rhea 32808, 32810; MetaNetX MNXR104966

254. Ribose transport via diffusion (extracellular to periplasm) (RIBtex)
   D-Ribose [extracellular space] <-> D-Ribose [periplasm]
   Genes: ECs0268 or ECs1012 or ompN or ECs3104
   MetaNetX MNXR104036

255. UDP-N-acetyl-D-galactosamine transport via diffusion (extracellular to periplasm) (UDPACGALtex)
   UDP-N-acetyl-D-galactosamine [extracellular space] <-> UDP-N-acetyl-D-galactosamine [periplasm]
   Genes: ECs0268 or ECs1012 or ompN or ECs3104
   MetaNetX MNXR105046

256. Uracil transport via diffusion (extracellular to periplasm) (URAtex)
   Uracil [extracellular space] <-> Uracil [periplasm]
   Genes: ECs0268 or ECs1012 or ompN or ECs3104
   Rhea 27320, 28622; MetaNetX MNXR105147

257. Urea transport via diffusion (extracellular to periplasm) (UREAtex)
   Urea [extracellular space] <-> Urea [periplasm]
   Genes: ECs0268 or ECs1012 or ompN or ECs3104
   Rhea 32802, 32799; MetaNetX MNXR105156

258. UDPgalactose transport via diffusion (extracellular to periplasm) (UDPGALtex)
   UDPgalactose [extracellular space] <-> UDPgalactose [periplasm]
   Genes: ECs0268 or ECs1012 or ompN or ECs3104
   MetaNetX MNXR105061

259. UDP-D-glucuronate transport via diffusion (extracellular to periplasm) (UDPGLCURtex)
   UDP-D-glucuronate [extracellular space] <-> UDP-D-glucuronate [periplasm]
   Genes: ECs0268 or ECs1012 or ompN or ECs3104
   MetaNetX MNXR105066

260. UDPglucose transport via diffusion (extracellular to periplasm) (UDPGtex)
   UDPglucose [extracellular space] <-> UDPglucose [periplasm]
   Genes: ECs0268 or ECs1012 or ompN or ECs3104
   MetaNetX MNXR143086

261. L-rhamnose transport via diffusion (extracellular to periplasm) (RMNtex)
   L-Rhamnose [extracellular space] <-> L-Rhamnose [periplasm]
   Genes: ECs3104 or ECs0268 or ECs1012 or ompN
   Rhea 34995, 34998; MetaNetX MNXR104042

262. L-valine transport via diffusion (extracellular to periplasm) (VALtex)
   L-Valine [extracellular space] <-> L-Valine [periplasm]
   Genes: ECs0268 or ECs1012 or ompN or ECs3104
   Rhea 29706, 29703; MetaNetX MNXR105190

263. Xanthine transport via diffusion (extracellular to periplasm) (XANtex)
   Xanthine [extracellular space] <-> Xanthine [periplasm]
   Genes: ECs0268 or ECs1012 or ompN or ECs3104
   MetaNetX MNXR105226

264. UMP transport via diffusion (extracellular to periplasm) (UMPtex)
   UMP [extracellular space] <-> UMP [periplasm]
   Genes: ECs1012 or ompN or ECs3104 or ECs0268
   Rhea 27927, 27929; MetaNetX MNXR105127

265. XMP transport via diffusion (extracellular to periplasm) (XMPtex)
   Xanthosine 5'-phosphate [extracellular space] <-> Xanthosine 5'-phosphate [periplasm]
   Genes: ECs0268 or ECs1012 or ompN or ECs3104
   MetaNetX MNXR105231

266. Xanthosine transport via diffusion (extracellular to periplasm) (XTSNtex)
   Xanthosine [extracellular space] <-> Xanthosine [periplasm]
   Genes: ECs0268 or ECs1012 or ompN or ECs3104
   MetaNetX MNXR105247

267. L-xylulose transport via diffusion (extracellular to periplasm) (XYLUtex)
   L-Xylulose [extracellular space] <-> L-Xylulose [periplasm]
   Genes: ECs0268 or ECs1012 or ompN or ECs3104
   MetaNetX MNXR138931

268. D-xylose transport via diffusion (extracellular to periplasm) (XYLtex)
   D-Xylose [extracellular space] <-> D-Xylose [periplasm]
   Genes: ECs0268 or ECs1012 or ompN or ECs3104
   MetaNetX MNXR105270

269. Zinc (Zn+2) transport via diffusion (extracellular to periplasm) (Zn2tex)
   Zinc [extracellular space] <-> Zinc [periplasm]
   Genes: ECs0268 or ECs1012 or ompN or ECs3104
   Rhea 29353, 29351; MetaNetX MNXR105280

270. Sulfite transport via diffusion (extracellular to periplasm) (SO3tex)
   Sulfite [extracellular space] <-> Sulfite [periplasm]
   Genes: ECs0268 or ECs1012 or ompN or ECs3104
   MetaNetX MNXR104460

271. D-arabinose transport via diffusion (extracellular to periplasm) (DARBtex)
   D Arabinose [extracellular space] <-> D Arabinose [periplasm]
   Genes: ECs0268 or ECs1012 or ompN or ECs3104
   MetaNetX MNXR95912